Pathway figure: A-D: Representation of 4 networks (Networks 1, 2, 3 and 4) derived from the Ingenuity Pathway Analysis (IPA)
Paper: Gene signatures in wound tissue as evidenced by molecular profiling in the chick embryo model. Fabienne Soulet, et al. BMC Genomics. 2010;11:495-495. PMC2996991, F5

Caption: A-D: Representation of 4 networks (Networks 1, 2, 3 and 4) derived from the Ingenuity Pathway Analysis (IPA). This figure displays an analysis, which depicts the central role of cytokines in granulation tissue and wound healing. The network categories are indicated in each figure. A, Network 1 (up-regulated genes) Cardiovascular Disease, Organismal Injury and Abnormalities, Tissue Morphology; B, Network 2 (up-regulated genes): Free Radical Scavenging, Cellular Movement, Hematological System Development and Function; C, Network 3 (up-regulated genes): Inflammatory Disease, Respiratory Disease, Carbohydrate Metabolism; D, Network 4 (up-regulated genes): Cellular Development, Hematological System Development and Function, Immune and Lymphatic System Development and Function.
